# Long-chain-fatty-acid--CoA ligase 4 (FAA4, YMR246W, UniProt P47912); also called Fatty acid activator 4, Long-chain acyl-CoA synthetase 4

Organism: Saccharomyces cerevisiae S288C
EC: 6.2.1.3
General function: Involved in catalytic activity
Specific function: Esterification, concomitant with transport, of exogenous long-chain fatty acids into metabolically active CoA thioesters for subsequent degradation or incorporation into phospholipids. Contributes, with FAA1, to the activation of imported myristate

## Reactions
Palmitic acid + Adenosine triphosphate + Coenzyme A => Adenosine monophosphate + Pyrophosphate + Palmityl-CoA
Palmitic acid + Adenosine triphosphate + Coenzyme A => Palmityl-CoA + Adenosine monophosphate + Pyrophosphate
Adenosine triphosphate + Coenzyme A + Palmitic acid <=> Adenosine monophosphate + Pyrophosphate + Palmityl-CoA
Adenosine triphosphate + Coenzyme A + palmitoleic acid <=> Adenosine monophosphate + Pyrophosphate + hexadec-2-enoyl-CoA
stearic acid + Adenosine triphosphate + Coenzyme A <=> Adenosine monophosphate + Pyrophosphate + stearoyl-CoA
Adenosine triphosphate + Coenzyme A + Oleic acid <=> Adenosine monophosphate + Pyrophosphate + oleoyl-CoA
Adenosine triphosphate + Linoleic acid + Coenzyme A <=> Adenosine monophosphate + Pyrophosphate

## Pathways
Biosynthesis of unsaturated fatty acids (PW002403); Fatty acid metabolism (PW002460); Biosynthesis of unsaturated fatty acids (ec01040); Fatty acid metabolism (ec00071)

## Metabolites
Coenzyme A; Palmitic acid; Adenosine monophosphate; Adenosine triphosphate; 4-Phospho-L-aspartic acid; Pyrophosphate; Palmityl-CoA; hexadec-2-enoyl-CoA; palmitoyl-CoA; myristoyl-CoA; stearoyl-CoA; oleoyl-CoA; myristic acid; Myristoleic acid; palmitoleic acid; stearic acid; Linoleic acid

## Gene Ontology
Function: catalytic activity
Process: metabolic process

## References
PMID 7962057, PMID 9169872, PMID 14562106